# LHFP
Organism: Homo sapiens
Source: UniProt family, family

Members (6):
1. LHFPL1, LHFPL2, LHFPL3, LHFPL4, LHFPL5, LHFPL6